uridine(17) in tRNA (cpd42478) in ModelSEED biochemistry

Formed in:
- NADP + 5,6-dihydrouridine(17) in tRNA <=> NADPH + H+ + uridine(17) in tRNA (rxn53485)
- NAD + 5,6-dihydrouridine(17) in tRNA <=> NADH + H+ + uridine(17) in tRNA (rxn53486)